Pathway: ubiquinone biosynthesis
Organism: Aeromonas hydrophila subsp. hydrophila (strain ATCC 7966 / DSM 30187 / BCRC 13018 / CCUG 14551 / JCM 1027 / KCTC 2358 / NCIMB 9240 / NCTC 8049)

Class: Cofactor biosynthesis

Member: 4-hydroxybenzoate octaprenyltransferase, gene ubiA (AHA_0181), UniProt A0KEP9, EC 2.5.1.39
  all-trans-octaprenyl diphosphate + 4-hydroxybenzoate = 4-hydroxy-3-(all-trans-octaprenyl)benzoate + diphosphate [RHEA:27782]
  Cofactors: Mg(2+)
  Location: Cell inner membrane; Multi-pass membrane protein
  Function: Catalyzes the prenylation of para-hydroxybenzoate (PHB) with an all-trans polyprenyl group. Mediates the second step in the final reaction sequence of ubiquinone-8 (UQ-8) biosynthesis, which is the condensation of the polyisoprenoid side chain with PHB, generating the first membrane-bound Q intermediate 3-octaprenyl-4-hydroxybenzoate.
  Evidence for the pathway: by sequence model
Member: Probable chorismate pyruvate-lyase, gene ubiC (AHA_0180), UniProt A0KEP8, EC 4.1.3.40
  chorismate = 4-hydroxybenzoate + pyruvate [RHEA:16505]
  Location: Cytoplasm
  Function: Removes the pyruvyl group from chorismate, with concomitant aromatization of the ring, to provide 4-hydroxybenzoate (4HB) for the ubiquinone pathway.
  Evidence for the pathway: by sequence model
Member: 3-octaprenyl-4-hydroxybenzoate carboxy-lyase, gene ubiD (AHA_0101), UniProt A0KEH3, EC 4.1.1.98
  a 4-hydroxy-3-(all-trans-polyprenyl)benzoate + H(+) = a 2-(all-trans-polyprenyl)phenol + CO2 [RHEA:41680]
  Cofactors: prenylated FMN, Mn(2+)
  Location: Cell membrane; Peripheral membrane protein
  Function: Catalyzes the decarboxylation of 3-octaprenyl-4-hydroxy benzoate to 2-octaprenylphenol, an intermediate step in ubiquinone biosynthesis.
  Evidence for the pathway: by sequence model
Regulator: Probable protein kinase UbiB, gene ubiB (AHA_0086), UniProt A0KEF8, EC 2.7.-.-
  Location: Cell inner membrane; Multi-pass membrane protein
  Function: Is probably a protein kinase regulator of UbiI activity which is involved in aerobic coenzyme Q (ubiquinone) biosynthesis.
